Reaction: Periplasmic lipopolysaccharide group O:65 with a very long O antigen polysaccharide [side 1] = Periplasmic lipopolysaccharide group O:65 with a very long O antigen polysaccharide [side 2]
Mass and charge balanced. Transport between compartments.

The same reaction in each source database:
- BiGG: Periplasmic lipopolysaccharide group O:65 with a very long O antigen polysaccharide [model boundary] = Periplasmic lipopolysaccharide group O:65 with a very long O antigen polysaccharide [extracellular]
- BiGG: Periplasmic lipopolysaccharide group O:65 with a very long O antigen polysaccharide [extracellular] = Periplasmic lipopolysaccharide group O:65 with a very long O antigen polysaccharide [periplasm]

Names: Very long O-antigen group O:65 export; Very long O-antigen group O:65 periplasmic translocase via ABC transporter

Source identifiers: BiGG EX_LPS65_VL_e, BiGG LPS65TVL
MetaNetX MNXR156569
